Reaction: NADH + H+ + 21-Dehydro-delta1-cortisol <-> NAD+ + delta1-Cortisol (SABIO-RK)

Ovis aries: 21-hydroxysteroid dehydrogenase (NAD+) (EC 1.1.1.150). Source: The 21-Hydroxysteroid Dehydrogenases of Liver. A NICOTINAMIDE ADENINE DINUCLEOTIDE PHOSPHATE DEHYDROGENASE AND TWO NICOTINAMIDE ADENINE DINUCLEOTIDE DEHYDROGENASES (PMID 14253469).
  H+ + 21-Dehydro-delta1-cortisol + NADH => NAD+ + delta1-Cortisol; tissue liver; rate law Michaelis-Menten; pH 5.9, 30 °C; concentration(unknown compound) 0.019 mg/ml, kcat 0.0009517 s^-1, Km(21-Dehydro-delta1-cortisol) 0.000172 M, concentration(21-Dehydro-delta1-cortisol) 8.4e-05 to 0.00067 M, concentration(NADH) 0.00018 M